A drug

[Properties]
Formula: SO4. Fe. xH2O

[Efficacy]
Anti-anemic, Hematinic, Supplement (iron)

[Class]
Blood modifier agent
DG01694  Iron preparation

This drug is Ferrous sulfate, dried (USP).
KEGG drug D04172
Also called: Ferrous sulfate hydrate; Fero-gradumet (TN); Tetucur (TN)

[Classification]
Anatomical Therapeutic Chemical (ATC) classification > B BLOOD AND BLOOD FORMING ORGANS > B03 ANTIANEMIC PREPARATIONS > B03A IRON PREPARATIONS > B03AA Iron bivalent, oral preparations > B03AA07 Ferrous sulfate
Therapeutic category of drugs in Japan > 3  Agents affecting metabolism > 32  Nutrients, tonics > 322  Mineral preparations > 3222  Iron compounds
Risk category of Japanese OTC drugs > Second-class OTC drugs > Inorganic and organic chemicals > Ferrous sulfate
Drug groups > Blood modifier agent > DG01694  Iron preparation > DG00174  Ferrous sulfate

[Comment]
Component of Mediatric (TN)
Therapeutic category: 3222
ATC code: B03AA07
Chemical structure group: DG00174
Product (DG00174): D04172<JP>

[Cross-references]
CAS: 13463-43-9
PubChem: 47206118
ChEBI: 75834
LigandBox: D04172
NIKKAJI: J388.288H
